MNXR103385: Pyruvate transport in via proton symport

Reaction: PMF [side 1] + pyruvate [side 1] = PMF [side 2] + pyruvate [side 2]
Mass and charge balanced. Transport between compartments.
Compounds:
- PMF (MNXM01; mnx:PMF), H, charge 1, SMILES [H+]
- pyruvate (MNXM23; chebi:15361), C3H3O3, charge -1, SMILES CC(=O)C(=O)[O-]

The same reaction in each source database:
- BiGG PYRt2 (Pyruvate transport in via proton symport): H+ [cytosol] + Pyruvate [cytosol] = H+ [extracellular] + Pyruvate [extracellular]
- BiGG PYRt2m (Pyruvate mitochondrial transport via proton symport): H+ [mitochondrion] + Pyruvate [mitochondrion] = H+ [cytosol] + Pyruvate [cytosol]
- BiGG PYRt2p (Pyruvate peroxisomal transport via proton symport): H+ [peroxisome] + Pyruvate [peroxisome] = H+ [cytosol] + Pyruvate [cytosol]
- BiGG PYRt2rpp (Pyruvate reversible transport via proton symport (periplasm)): H+ [cytosol] + Pyruvate [cytosol] = H+ [periplasm] + Pyruvate [periplasm]
- MetaCyc TRANS-RXN-335 (pyruvate:proton symport): pyruvate [outside] + H+ [outside] <=> pyruvate [inside] + H+ [inside]
- Rhea 64720: pyruvate(out) + H(+)(out) = pyruvate(in) + H(+)(in)
- ModelSEED rxn05469 (pyruvate reversible transport via proton symport; PYRt2; Pyruvate transport via proton symport; Transport of pyruvate; pyruvate transport in via proton symport; pyruvate transport via proton symport; pyruvate:proton symport; pyruvatereversibletransportviaprotonsymport): Pyruvate [outside] + H+ [outside] = Pyruvate [inside] + H+ [inside]
- ModelSEED rxn09217 (pyruvate reversible transport via proton symport (periplasm); PYRt2rpp; Pyruvate transport via proton symport; Transport of pyruvate; pyruvate reversible transport via proton symport; pyruvate transport in via proton symport; pyruvate transport via proton symport; pyruvate:proton symport; pyruvatereversibletransportviaprotonsymport): Pyruvate [outside] + H+ [outside] = Pyruvate [inside] + H+ [inside]
- ModelSEED rxn09717 (Transport of pyruvate, mitochondrial; Pyruvate transport via proton symport; Transport of pyruvate; U133; pyruvate reversible transport via proton symport; pyruvate transport in via proton symport; pyruvate transport via proton symport; pyruvate:proton symport; pyruvatereversibletransportviaprotonsymport): Pyruvate [inside] + H+ [inside] = Pyruvate [outside] + H+ [outside]
- ModelSEED rxn09832 (pyruvate peroxisomal transport via proton symport; PYRt2p; Pyruvate transport via proton symport; Transport of pyruvate; pyruvate reversible transport via proton symport; pyruvate transport in via proton symport; pyruvate transport via proton symport; pyruvate:proton symport; pyruvatereversibletransportviaprotonsymport): Pyruvate [inside] + H+ [inside] = Pyruvate [outside] + H+ [outside]
- VMH PYRt2m: h [cytosol] + Pyruvate [cytosol] => h [mitochondrion] + Pyruvate [mitochondrion]
- VMH PYRt2p: h [cytosol] + Pyruvate [cytosol] => h [peroxisome] + Pyruvate [peroxisome]
- VMH PYRt2r: h [extracellular] + Pyruvate [extracellular] => h [cytosol] + Pyruvate [cytosol]
- VMH PYRt2rpp: h [periplasm] + Pyruvate [periplasm] => h [cytosol] + Pyruvate [cytosol]
